Left side:
- eicosanoyl-CoA [icosanoyl-CoA(4−)]: CHEBI:57380; formula C41H70N7O17P3S, charge -4; SMILES CCCCCCCCCCCCCCCCCCCC(=O)SCCNC(=O)CCNC(=O)[C@H](O)C(C)(C)COP(=O)([O-])OP(=O)([O-])OC[C@H]1O[C@@H](n2cnc3c(N)ncnc32)[C@H](O)[C@@H]1OP(=O)([O-])[O-]
- sphing-4-enine [sphingosine(1+)]: CHEBI:57756; formula C18H38NO2, charge 1; SMILES CCCCCCCCCCCCC/C=C/[C@@H](O)[C@@H]([NH3+])CO
Right side:
- N-eicosanoyl-sphing-4-enine [N-icosanoylsphingosine]: CHEBI:72962; formula C38H75NO3, charge 0; SMILES CCCCCCCCCCCCC/C=C/[C@@H](O)[C@H](CO)NC(=O)CCCCCCCCCCCCCCCCCCC
- CoA [coenzyme A(4−)]: CHEBI:57287; formula C21H32N7O16P3S, charge -4; SMILES CC(C)(COP(=O)([O-])OP(=O)([O-])OC[C@H]1O[C@@H](n2cnc3c(N)ncnc32)[C@H](O)[C@@H]1OP(=O)([O-])[O-])[C@@H](O)C(=O)NCCC(=O)NCCS
- H(+) [hydron]: CHEBI:15378; formula H, charge 1; SMILES [H+]
Reaction SMILES (left to right): CCCCCCCCCCCCCCCCCCCC(=O)SCCNC(=O)CCNC(=O)[C@H](O)C(C)(C)COP(=O)([O-])OP(=O)([O-])OC[C@H]1O[C@@H](N2C=NC3=C2N=CN=C3N)[C@H](O)[C@@H]1OP(=O)([O-])[O-].CCCCCCCCCCCCC/C=C/[C@@H](O)[C@@H]([NH3+])CO>>CCCCCCCCCCCCC/C=C/[C@@H](O)[C@H](CO)NC(=O)CCCCCCCCCCCCCCCCCCC.CC(C)(COP(=O)([O-])OP(=O)([O-])OC[C@H]1O[C@@H](N2C=NC3=C2N=CN=C3N)[C@H](O)[C@@H]1OP(=O)([O-])[O-])[C@@H](O)C(=O)NCCC(=O)NCCS.[H+]
Status: approved, chemically balanced.

Enzymes curated in Swiss-Prot (5 proteins, 3 organisms):
- Mus musculus (Mouse): Tlcd3b, Ceramide synthase (Q7TNV1; experimental; PMID:23275342); Cers2, Ceramide synthase 2 (Q924Z4; physiological direction left-to-right; experimental; PMID:23275342)
- Bos taurus (Bovine): CERS2, Ceramide synthase 2 (Q3ZBF8; physiological direction left-to-right; by similarity)
- Homo sapiens (Human): TLCD3B, Ceramide synthase (Q71RH2; by similarity); CERS2, Ceramide synthase 2 (Q96G23; physiological direction left-to-right; by similarity)

Literature: PMID:23275342

These participants make up RHEA:45284: eicosanoyl-CoA + sphing-4-enine = N-eicosanoyl-sphing-4-enine + CoA + H(+)
Gene Ontology function: GO:0050291 sphingosine N-acyltransferase activity
Specific form of: sphing-4-enine + a fatty acyl-CoA = an N-acylsphing-4-enine + CoA + H(+) (RHEA:23768)
